# DOCK5
Organism: Homo sapiens
Identifier: Q9H7D0
Protein name: Dedicator of cytokinesis protein 5

Regulation collected from pathway and interaction resources:
1. RUNX1 (Runt-related transcription factor 1) regulates transcription of DOCK5 [PAZAR, ReMap, DoRothEA confidence B; PMID 20019798]
2. hsa-miR-21 targets the mRNA of DOCK5 [miRTarBase; PMID 22158624]
3. Binding partners, no direction known: CRK [HINT, IntAct; PMID 33961781, 35044719]; ELMO1 [HINT, Lit-BM-17; PMID 21930703, 33961781, 34290093, 26186194]

Intercellular roles and location: intracellular, plasma membrane
NetPath pathways: Thymic stromal lymphopoietin (TSLP)